MNXR181142: alcohol dehydrogenase [NAD(P)+]

Reaction: (1R,2R,4S)-isodihydrocarveol (MNXM4903) + NADP(+) (MNXM5) = (S)-(-)-citronellal (MNXM6560) + NADPH (MNXM738702)
Not balanced or not checked.
EC numbers: 1.1.1.71 (alcohol dehydrogenase [NAD(P)(+)])

The same reaction in each source database:
- ModelSEED rxn35806 (alcohol dehydrogenase [NAD(P)+]; ALCOHOL-DEHYDROGENASE-NADP+-RXN.c.metaexp.CPD-10032_CPD-7986_NADP_NADPH; alcohol dehydrogenase [NAD(P)]; alcohol:NAD(P)+ oxidoreductase; aldehyde reductase (NADPH/NADH); retinal reductase): NADP + H+ + (1R,2R,4S)-Iso-dihydrocarveol = NADPH + (S)-(-)-Citronellal
